Acadvl (MGI:MGI:895149)
GO-CAM causal activity model. Organism: Mus musculus.

Annotated activities:
- Acadvl acts causally upstream of or within response to cold [mutant phenotype: PMID 21151927]
- Acadvl acts causally upstream of or within fatty acid catabolic process [mutant phenotype: PMID 21151927]
Other statements:
- Acadvl (located in mitochondrion (part of brain)) [high throughput direct assay: PMID 14651853]
- Acadvl (located in mitochondrion (part of heart)) [high throughput direct assay: PMID 14651853]
- Acadvl (located in mitochondrion (part of liver)) [high throughput direct assay: PMID 14651853]
- Acadvl (located in mitochondrion (part of metanephros)) [high throughput direct assay: PMID 14651853]
- Acadvl (located in mitochondrion) [high throughput direct assay: PMID 18614015]